Text mining of the figure suggests these Homo sapiens genes: MYD88, MST1, IRF3, CXCL1, LATS1, CGAS

Caption: The Toll or TLR signaling pathway activates Hippo signaling in innate immune cells. Left: upon activation by gram-positive bacteria, the Toll-Myd88-Pelle cascade leads to the activation of Hippo signaling, which causes Yorkie (Yki) blockage and induction of Dorasl/Dif-mediated anti-microbial peptide expression in Drosophila. Right: upon TLR ligation, activated MST1/2 induces TRAF6-ECSIT complex assembly through PKCα and Rac, promoting ROS generation and bacterial killing. MST1/2 also regulates the expression and secretion of chemokines (such as CXCL1/2) through IRF3 for anti-mycobacterial immunity. On the other hand, MST1/2 and its downstream effectors LATS/NDR limit pro-inflammatory cytokine (IL-6 and TNFα) production by inhibiting IRAK1/NF-κB and Mekk2, respectively. During viral infection, virus-activated kinase IKK phosphorylates YAP and targets it for degradation, while YAP/TAZ negatively regulates anti-viral immunity by blocking either TBK1 or IRF3 activity. Collectively, the Hippo pathway plays important roles in innate immunity against pathogens and protects the host from inflammatory injury during infection
Paper: Role of Hippo signaling in regulating immunity. Lixin Hong, et al. Cell Mol Immunol. 2018 Dec;15(12):1003-1009. PMC6269503, Fig. 1
Pathway figure: Role of Hippo signaling in regulating immunity
